Candidate Homo sapiens genes, from OCR of the figure and alias matching: MMP3, WNT5B, CTNNB1

Caption: Growth factors in stem cells secretions and their contribution to hair regeneration. A Canonical Wnt signaling pathway induction and inactivation of noncanonical Wnt signaling pathway by SDF1, MMP3, and biglycan respectively. The latter proteins are secreted by DPCs due to their activation by GFs. B Role of LTBP1 secreted by DPC in hair regeneration. Inactivation of Bmp signaling pathway. Bind with TGF β and activate Smad 2/3 and TGF β pathways
Paper: Stem cell secretome as a mechanism for restoring hair loss due to stress, particularly alopecia areata: narrative review. Ola Salhab, et al. J Biomed Sci. 2022;29:77. PMC9533579, F3
Pathway figure: Stem cell secretome as a mechanism for restoring hair loss due to stress, particularly alopecia areata: narrative review
